ModelSEED model template for mycobacteria. Each reaction is followed by the functional roles that bring it into a model.

NH3 + 2-Oxoglutarate <=> H2O + 4-Oxoglutaramate (rxn00201; gapfilling)
2-Oxoglutarate + L-Histidine <=> L-Glutamate + Imidazole pyruvate (rxn00862; conditional)
L-Glutamate + Formamide => H2O + N-Formimino-L-glutamate (rxn01639; conditional)
  requires: Formiminoglutamase (EC 3.5.3.8)
H2O + N-Formimino-L-glutamate <=> NH3 + N-Formyl-L-glutamate (rxn01640; conditional)
  requires: Formiminoglutamic iminohydrolase (EC 3.5.3.13)
ATP + H+ + PRPP => PPi + Phosphoribosyl-ATP (rxn00789; conditional)
  requires: ATP phosphoribosyltransferase (EC 2.4.2.17) OR (ATP phosphoribosyltransferase regulatory subunit (EC 2.4.2.17) AND ATP phosphoribosyltransferase catalytic subunit (EC 2.4.2.17))
H2O + Phosphoribosyl-ATP => PPi + 2 H+ + Phosphoribosyl-AMP (rxn02834; conditional)
  requires: (Phosphoribosyl-ATP pyrophosphatase (EC 3.6.1.31) AND Phosphoribosyl-AMP cyclohydrolase (EC 3.5.4.19)) OR phosphoribosyl-ATP diphosphatase (EC 3.6.1.31)
H2O + Phosphoribosyl-AMP <=> phosphoribosylformiminoaicar-phosphate (rxn02835; conditional)
  requires: Phosphoribosyl-ATP pyrophosphatase (EC 3.6.1.31) AND Phosphoribosyl-AMP cyclohydrolase (EC 3.5.4.19)
phosphoribosylformiminoaicar-phosphate <=> phosphoribulosylformimino-AICAR-phosphate (rxn03175; conditional)
  requires: Phosphoribosylformimino-5-aminoimidazole carboxamide ribotide isomerase (EC 5.3.1.16) OR 1-(5-phosphoribosyl)-5-[(5-phosphoribosylamino)methylideneamino]imidazole-4-carboxamide isomerase (EC 5.3.1.16)
L-Glutamine + phosphoribulosylformimino-AICAR-phosphate => L-Glutamate + D-erythro-imidazol-glycerol-phosphate + AICAR (rxn03135; conditional)
  requires: Imidazole glycerol phosphate synthase amidotransferase subunit (EC 2.4.2.-) AND Imidazole glycerol phosphate synthase cyclase subunit (EC 4.1.3.-)
D-erythro-imidazol-glycerol-phosphate => H2O + imidazole acetol-phosphate (rxn02473; conditional)
  requires: Imidazoleglycerol-phosphate dehydratase (EC 4.2.1.19)
2-Oxoglutarate + L-histidinol-phosphate <=> L-Glutamate + imidazole acetol-phosphate (rxn02320; conditional)
  requires: Biosynthetic Aromatic amino acid aminotransferase beta (EC 2.6.1.57) AND Histidinol-phosphate aminotransferase (EC 2.6.1.9)
S-Adenosyl-homocysteine + H+ + 1-Methylhistidine <=> S-Adenosyl-L-methionine + L-Histidine (rxn00860; conditional)
2 H+ + L-Histidine <=> CO2 + Histamine (rxn00866; conditional)
  requires: histidine decarboxylase (EC 4.1.1.22)
H2O + O2 + Histamine <=> NH3 + H2O2 + H+ + Imidazole acetaldehyde (rxn01550; conditional)
H2O + NAD + Imidazole acetaldehyde => NADH + H+ + 4-Imidazoleacetate (rxn02853; conditional)
  requires: Aldehyde dehydrogenase (EC 1.2.1.3)
NADH + O2 + 4-Imidazoleacetate <=> H2O + NAD + Imidazolone acetate (rxn02854; conditional)
N-Formimino-L-aspartate <=> H2O + Imidazolone acetate (rxn02942; conditional)
H2O + N-Formimino-L-aspartate <=> NH3 + N-Formyl-L-aspartate (rxn02282; conditional)
H2O + 4-Imidazolone-5-propanoate => N-Formimino-L-glutamate (rxn01642; conditional)
  requires: Imidazolonepropionase (EC 3.5.2.7)
4-Imidazolone-5-propanoate <=> H2O + Urocanate (rxn02085; conditional)
  requires: Urocanate hydratase (EC 4.2.1.49)
L-Histidine => NH3 + Urocanate (rxn00867; conditional)
  requires: Histidine ammonia-lyase (EC 4.3.1.3)
H2O + H+ + L-histidinol-phosphate => Phosphate + L-Histidinol (rxn02160; conditional)
  requires: Histidinol-phosphatase [alternative form] (EC 3.1.3.15) OR Histidinol-phosphatase (EC 3.1.3.15)
NAD + L-Histidinol <=> NADH + 3 H+ + L-Histidinal (rxn02159; conditional)
  requires: Histidinol dehydrogenase (EC 1.1.1.23) OR histidinol dehydrogenase (EC 1.1.1.23)
H2O + NAD + L-Histidinal => NADH + 3 H+ + L-Histidine (rxn00863; conditional)
  requires: Histidinol dehydrogenase (EC 1.1.1.23) OR histidinol dehydrogenase (EC 1.1.1.23)
H2O + 4-Imidazolone-5-propanoate <=> Formylisoglutamine (rxn11596; gapfilling)
H2O2 + Hydantoin-propionate <=> H2O + O2 + 4-Imidazolone-5-propanoate (rxn14394; conditional)
H2O + Hydantoin-propionate <=> H+ + N-Carbamyl-L-glutamate (rxn03329; gapfilling)
CO2 + NH3 + L-Glutamate <=> H2O + 2 H+ + N-Carbamyl-L-glutamate (rxn00188; conditional)
Acetyl-CoA + Histamine <=> CoA + 2 H+ + 4-(beta-Acetylaminoethyl)imidazole (rxn01551; conditional)
S-Adenosyl-L-methionine + Histamine <=> S-Adenosyl-homocysteine + H+ + 3-Methylhistamine (rxn01554; conditional)
H2O + O2 + 3-Methylhistamine <=> NH3 + H2O2 + Methylimidazoleacetaldehyde (rxn03195; conditional)
H2O + NAD + Methylimidazoleacetaldehyde <=> NADH + 3 H+ + Methylimidazoleacetate (rxn03400; conditional)
H2O + ATP + PRPP + 4-Imidazoleacetate <=> ADP + Phosphate + PPi + 1-(5-Phosphoribosyl)imidazole-4-acetate (rxn02855; conditional)
H2O + 1-(5-Phosphoribosyl)imidazole-4-acetate <=> Phosphate + (1-Ribosylimidazole)-4-acetate (rxn03090; gapfilling)
H+ + Imidazole pyruvate <=> CO2 + Imidazole acetaldehyde (rxn03328; gapfilling)
NADH + 2 H+ + Imidazole pyruvate <=> NAD + Imidazole lactate (rxn03330; gapfilling)

Name of this pathway: Histidine metabolism